2'-O-Methyllicodione (cpd01870) in ModelSEED biochemistry

formula C16H13O5, charge -1, mass 286.0

Synonyms: 4-[3-(4-hydroxy-2-methoxyphenyl)-3-oxopropanoyl]phenolate

KEGG C02922; MetaCyc CPD-4302; ChEBI 77642

Formed in:
- S-Adenosyl-L-methionine + Licodione <=> S-Adenosyl-homocysteine + H+ + 2'-O-Methyllicodione (rxn02587, EC 2.1.1.65)
- 4',4-dihydroxy-2-methoxychalcone => 2'-O-Methyllicodione (rxn21155)